DLST: pathway-derived functional interactions
Reactome functional interaction network. Organism: Homo sapiens.

- DLST acts on [catalysis, shared input] GCSH.
- DLST is acted on by [catalysis, same complex] DHTKD1, DLD, KGD4, OGDH.
- DLST is acted on by [catalysis] LIPT1.